Organism: Homo sapiens

Ligands in cell-cell communication lists:
CEACAM16 (Cell adhesion molecule CEACAM16): listed by CellTalkDB, ConnectomeDB2025, LIANA consensus; inferred from the human pair; PMID 25080593

Receptor: TECTA
Protein name: Alpha-tectorin